MNXR178896: TRANS-RXNAVI-26524.ce.brachyexp.CPD-9396_CPD-9396

Reaction: PMF (MNXM01) [side 1] + beta-ascarylopyranose (MNXM1368263) [side 1] = PMF (MNXM01) [side 2] + beta-ascarylopyranose (MNXM1368263) [side 2]
Mass and charge balanced. Transport between compartments.
Compounds:
- PMF (MNXM01; mnx:PMF), H, charge 1, SMILES [H+]
- beta-ascarylopyranose (MNXM1368263; chebi:78773), C6H12O4, charge 0, SMILES C[C@@H]1O[C@H](O)[C@H](O)C[C@H]1O

The same reaction in each source database:
- ModelSEED rxn29610 (TRANS-RXNAVI-26524.ce.brachyexp.CPD-9396_CPD-9396): H+ [outside] + 3,6-dideoxy-L-arabino-hexose [outside] = H+ [inside] + 3,6-dideoxy-L-arabino-hexose [inside]
